Pathway figure: Pathway for MK biosynthesis, including the genes encoding the enzymes that catalyze each step
Paper: Shewanella oneidensis MR-1 Restores Menaquinone Synthesis to a Menaquinone-Negative Mutant. Charles R. Myers, et al. Appl Environ Microbiol. 2004 Sep;70(9):5415-5425. PMC520873, F7

Caption: Pathway for MK biosynthesis, including the genes encoding the enzymes that catalyze each step. The diagram is based on information provided by Bentley and Meganathan (2).
